menaquinol-13 biosynthesis

Source: MetaCyc pathway diagram

Processes:
1. H+ + all-trans-tridecaprenyl diphosphate + 2-carboxy-1,4-naphthoquinol => CO2 + DMKH2-13 + diphosphate
2. DMKH2-13 + SAM => SAH + H+ + menaquinol-13

Identifier: PWY-5895
